NPAS2 (neuronal PAS domain protein 2)
Homo sapiens, CollecTRI

Content: signed transcription factor to target gene interactions collected from curated and text-mined resources

Activated targets (1):
- PER2 (period circadian regulator 2): ExTRI, GEREDB, TRRUST; PMID 11441147, 16636276, 17660446, 22039518

Targets with no sign in the literature, counted as activated by default (9):
- CRY1 (cryptochrome circadian regulator 1): ExTRI, TRRUST; PMID 11441147, 17660446
- NPAS2 (neuronal PAS domain protein 2): ExTRI; PMID 23788059
- CRY2 (cryptochrome circadian regulator 2): TRRUST; PMID 17660446
- AANAT (aralkylamine N-acetyltransferase): ExTRI; PMID 20345751
- PER1 (period circadian regulator 1): ExTRI, GEREDB, TRRUST; PMID 11441147, 17660446, 20817722
- ADCY1 (adenylate cyclase 1): ExTRI; PMID 24048828
- MAOA (monoamine oxidase A): ExTRI, GEREDB; PMID 18439826
- BMAL1 (basic helix-loop-helix ARNT like 1): ExTRI; PMID 11441147
- RDH12 (retinol dehydrogenase 12): ExTRI; PMID 18515302
